One subsystem of iIT341, a genome-scale metabolic model of Helicobacter pylori 26695: 1 reaction.

- 0.05 5-Methyltetrahydrofolate + 5e-05 Acetyl-CoA + 0.488 L-Alanine + 0.001 AMP + 0.281 L-Arginine + 0.229 L-Asparagine + 0.229 L-Aspartate + 45.7318 ATP + 6e-06 Biotin + 0.027907 Cardiolipin (Hpylori) + 6e-06 CoA + 0.126 CTP + 0.087 L-Cysteine + 0.0247 DATP + 0.0254 DCTP + 0.0254 DGTP + 0.0247 DTTP + 1e-05 FAD + 0.25 L-Glutamine + 0.25 L-Glutamate + 0.582 Glycine + 0.203 GTP + 45.5608 H2O + 0.09 L-Histidine + 0.276 L-Isoleucine + 0.428 L-Leucine + 0.0084 Lipopolysacharide Hp specific + 0.326 L-Lysine + 0.146 L-Methionine + 6e-06 Menaquinone 6 + 0.00215 NAD+ + 5e-05 NADH + 0.00013 NADP+ + 0.0004 NADPH + 0.074894 Phosphatidylethanolamine Hp specific + 0.0276 Peptidoglycan subunit of Escherichia coli + 0.016354 Phosphatidylglycerol Hp specific + 0.176 L-Phenylalanine + 6e-06 Protoheme + 0.21 L-Proline + 0.003374 Phosphatidylserine Hp specific + 0.035 Putrescine + 0.205 L-Serine + 0.007 Spermidine + 3e-06 Succinyl-CoA + 6e-06 Thiamin + 0.241 L-Threonine + 0.054 L-Tryptophan + 0.131 L-Tyrosine + 0.003 UDPglucose + 0.136 UTP + 0.402 L-Valine → 45.5608 ADP + 45.5608 H+ + 45.5628 Phosphate + 0.7302 Diphosphate in the cytosol. BiomassHP published, no gene assigned.

Subsystem: Biomass and maintenance functions